Kinetic measurements of one enzymatic reaction
Homo sapiens: Serine endopeptidases (EC 3.4.21).
  forward direction; rate law Michaelis-Menten; recombinant; pH 7.3, 37 °C; kcat 0.003667 s^-1, concentration(Val-Leu-Lys-7-Amino-4-methylcoumarin) 6e-05 to 0.003 M, concentration(unknown compound) 8.4e-08 M, kcat/Km(Val-Leu-Lys-7-Amino-4-methylcoumarin) 2.167 M^-1 s^-1, Km(Val-Leu-Lys-7-Amino-4-methylcoumarin) 0.00172 ± 0.00042 M

Reaction: H2O + Val-Leu-Lys-7-Amino-4-methylcoumarin <-> Val-Leu-Lys + 7-Amino-4-methylcoumarin (SABIO-RK)